FAR2, fatty acyl CoA reductase 2 (Macaca mulatta)

Lipid-related gene in the LIPID MAPS Proteome Database (LMP014089). Gene ID 710740. UniProt F7AH86.

Map Location: chromosome:11
KEGG pathways: Peroxisome
GO function: fatty-acyl-CoA reductase (alcohol-forming) activity (IEA); long-chain-fatty-acyl-CoA reductase activity (IEA)
GO process: long-chain fatty-acyl-CoA metabolic process (IEA)
GO component: peroxisome (IEA)
Domains: Fatty acyl-CoA reductase; Male sterility, NAD-binding; NAD(P)-binding domain